carboxymycobactin T (R=8 carbon, final carbon is carboxyl group) (cpd15940) in ModelSEED biochemistry

formula C33H46N5O12, charge -1, mass 704.0

Synonyms: carboxymycobactin-T--R8-carbon--final-carbon-is-carboxyl-group

BiGG cmcbtt

Formed in:
- ATP + 2 NADP + 3.5 O2 + 2 L-Lysine + L-Serine + SALC + (R)-3-Hydroxybutanoate + Octanoyl-CoA <=> 5 H2O + 2 NADPH + ADP + Phosphate + CoA + CO2 + 2 H+ + carboxymycobactin T (R=8 carbon, final carbon is carboxyl group) (rxn10710)
- iron(III) chelated carboxymycobactin T (R=8 carbon, final carbon is carboxyl group) <=> Fe+3 + carboxymycobactin T (R=8 carbon, final carbon is carboxyl group) (rxn10808)
Consumed in:
- Fe+3 [inside] + carboxymycobactin T (R=8 carbon, final carbon is carboxyl group) [outside] <=> iron(III) chelated carboxymycobactin T (R=8 carbon, final carbon is carboxyl group) [outside] (rxn10797)